Transcription factor: MYBL1 (MYB proto-oncogene like 1)
Species: Homo sapiens
Database: CollecTRI
Content: signed transcription factor to target gene interactions collected from curated and text-mined resources

Activated targets (1):
- GATA1 (GATA binding protein 1): ExTRI, NTNU curated; PMID 8806693

Targets with no sign in the literature, counted as activated by default (11):
- NLK (nemo like kinase): ExTRI; PMID 16055500
- BCL2 (BCL2 apoptosis regulator): ExTRI; PMID 10692454, 12970736
- CD34 (CD34 molecule): ExTRI; PMID 7987850
- NUCLEOLIN (nucleolin multifunctional protein): TRRUST; PMID 10660576
- MYC (MYC proto-oncogene, bHLH transcription factor): ExTRI, NTNU curated; PMID 10910917
- CREBBP (CREB binding lysine acetyltransferase): ExTRI; PMID 21998171
- TIMM17A (translocase of inner mitochondrial membrane 17A): ExTRI; PMID 7987850, 8246954
- LDHC (lactate dehydrogenase C): ExTRI; PMID 21998171
- DHRS2 (dehydrogenase/reductase 2): ExTRI, NTNU curated, TRRUST; PMID 15105423
- ACOT11 (acyl-CoA thioesterase 11): ExTRI; PMID 10910917
- CDX1 (caudal type homeobox 1): ExTRI; PMID 10692454
